Reaction: AH2 (MNXM1105763) + acetaldehyde (MNXM75) = ethanol (MNXM1108092) + A (MNXM35)
Not balanced or not checked.

The same reaction in each source database:
- Rhea: ethanol + A = acetaldehyde + AH2

Names: alcohol dehydrogenase (nicotinoprotein)
EC numbers: 1.1.99.36 (alcohol dehydrogenase (nicotinoprotein))
Source identifiers: Rhea 33567
MetaNetX MNXR166892
